# TC 2.B: Nonribosomally synthesized porters

Non-ribosomally synthesized porters. These substances, like non-ribosomally synthesized channels, may be depsipeptides or non-peptide-like substances. They complex a cation in their hydrophilic interior and facilitate translocation of the complex across the membrane, exposing their hydrophobic exterior, by moving from one side of the bilayer to the other. If the free porter can cross the membrane in the uncomplexed form, the transport process can be electrophoretic, but only if the complex crosses the membrane, is transport electroneutral.

2.B.1  The Valinomycin Carrier (Valinomycin) Family
2.B.2  The Monensin (Monensin) Family
2.B.3  The Nigericin (Nigericin) Family
2.B.4  The Macrotetrolide Antibiotic (MA) Family
2.B.5  The Macrocyclic Polyether Ionophore (MPI) Family
2.B.6  The Ionomycin (Ionomycin) Family
2.B.7  The Transmembrane α-helical Peptide Phospholipid Translocation (TMP-PLT) Family
2.B.8  The Bafilomycin A1 (Bafilomycin) Family
2.B.9  The Cell Penetrating Peptide (CPP) Functional Family
2.B.10  The Synthetic CPP, Transportan (Transportan) Family
2.B.11  The Calcimycin or A23187 Carrier-type Ionophore (Calcimycin) Family
2.B.12  The Salinomycin (Salinomycin) Family
2.B.13  The Tetrapyrrolic Macrocyclic Anion Antiporter (TPMC-AA) Family
2.B.14  The Lasalocid A or X-537A Ionophore (Lasalocid) Family
2.B.15  The Bis/Tris-thiourea Tripodal-based Chloride Carrier (TUT-CC) Family
2.B.16  The Halogen-bond-containing Compound Anion Carrier (HCAC) Family
2.B.17  The Isophthalaminde Derivative H+:Cl- Co-transporter (IDC) Family
2.B.18  The Pyridine-2,6-Dicarboxamine Derivative (PDCA) H+:Cl- Co-transporter Family
2.B.19  The Calix(4)pyrrole Derivative (C4P) Family
2.B.20  The Prodigiosin (Prodigiosin) Chloride/Bicarbonate Exchanger Family
2.B.21  The ortho-Phenylenediamine-bis-Urea Derivative Anion Transporter (oPDA-U) Family
2.B.22  The Imidazolium-functionalized Anion Transporter (IAT) Family
2.B.23  The Homotetrameric Transmembrane Zn2+/Co2+:Proton Synthetic Antiporter, Rocker (Rocker) Family
2.B.24  The 2,6-Bis(benzimidazol-2-yl)pyridine and benzene Anion Carrier (BBP/B-AC) Family
2.B.25  The Peptide-mediated Lipid Flip-Flop (PLFF) Family
2.B.26  The Bis(imidazolyl) or (guanidino)-functionalized Bis(Choloyl) Conjugate (BCC) Family
2.B.27  The Tris-Urea Anion Transporter (TUAT) Family
2.B.28  The Oligo(aryl-triazole) Anion Transporter (OAT-AT) Family
2.B.29  The Anionophoric Marine Alkaloid Tambjamine (AMAT) Family
2.B.30  The Metal-Organic Synthetic Transporter (MOST) Family
2.B.31  The Synthetic Linear Ionophoric Peptide (LIP) Family
2.B.32  The Acyclic Tetrabutylamide (ACTB) Family
2.B.33  The Steroidal Cholapod/Cholaphane Receptor/Carrier (SCRC) Family
2.B.34  The Transmembrane Anion Transporter Bambusuril (Bambusuril) Family
2.B.35  The Fatty Acid-mediated Proton Transport (FA-PT) Family
2.B.36  The Thiol-responsive Selenium-containing Transmembrane Anion Transporter (TSTAT) Family
2.B.37  The Quinol-Triphenylphosphonium Electron Carrier (QTEC) Family
2.B.38  The Glycodendrimer Carrier (Glycodendrimer) Family
2.B.39  The Imidazolinium-based Multiblock Amphiphile Anion Carrier (IMA-AC) Family.
2.B.40  The Monoacylglycerol Anion Carrier (MAG-AC) Family
2.B.41  The Unimolecular G-Quadruplex Ion Transporter (GQ-IT) Family
2.B.42  The Bedaquiline (BDQ) Family
2.B.43  The Chalcogen-bonded Tellane Anion Carrier (CBT-AC) Family
2.B.44  The Synthetic Indole-based Perenosin (SIP) Family
2.B.45  The pH low insertion peptide (pHLIP) Family
2.B.46  The Bis(amido)imidazole Carrier (BAIC) Family
2.B.47  The Cell Membrane Permeant Polymer (CMPP) Family
2.B.48  The Synthetic Transmembrane Ion Shuttling/Fishing (TISF) Family
2.B.49  The Polyethyleneimine Macromolecular Carrier (PEI-C) Family
2.B.50  The Triphenylphosphonium Cation-Tocopheryl (TPP) Polyethylene Glycol Succinate (TPGS) conjugate (TPP-TPGS) Family
2.B.51  The Pnictogenium Cation Anion Carrier (PCAC) Family
2.B.52  The N-acylethanolamine Proton Transport (NAE-PT) Family
2.B.53  The Thiourea Anionophore (TUAP) Family
2.B.54  The Small Molecule Uncoupling Protonophore (SMUP) Superfamily
2.B.55  The Phospholipid-mimicking Cell-penetrating Polymer (PCP) Family
2.B.56  The Cyclic Azapeptide Fluoride Carrier (CAFC) Family
2.B.57  The Heavy Pnictogenium Cation-Anion Carrier (HPC-AC) Family
2.B.58  The Phosphonium Borane Anion Transporter (PBAT) Family
2.B.59  The Strapped Calix[4]Pyrrole (SC4P) Family
2.B.60  The Interlocked Catenane/Rotaxane/Polyrotaxane (ICRP) Family
2.B.61  The Voltage-driven Flipping Zwitterionic Artificial Channel (VF-ZAC) Family
2.B.62  The Halogen Bond-mediated Chloride Ion Synthetic Carrier (HBCIC) Family
2.B.63  The Diamidocarbazole Substituted Anion Transporter (DSAT) Family
2.B.64  The Multivalent Superstructure Cation Transporter (MSCT) Family
2.B.65  The Pitenin-mediated Chloride/Proton Transport (Pitenin) Family
2.B.66  The Urea-derivatized Phosphatidyl Choline Anion Carrier (UPC-AC) Family
2.B.67  The Light-driven K+ Carrier (MC2) Family
2.B.68  The Organoplatinum Compound (Anion-Tuneable Uphill Hydroxide Transporter) (OPC-T) Family
2.B.69  The Photo-responsive Transmembrane Anion Transporter (P-TAT) Family
2.B.70  The Zinc Oxide (ZnO) Nanoparticle (NP) (ZnO-NP) Drgu Carrier Family
2.B.71  The Iron Transporting Hinokitiol (Hinokitiol) Family
2.B.72  The Usnic Acid Cation Exchanger (UACE) Family
2.B.73  The Calix[4]Pyrrole Derivative Facilitator (CPDF) Family
2.B.74  The Triphenylphosphonium Ylide (TPPY) Family
2.B.75  The Rotary Biomolecular Motor-powered Supramolecular Colloidal Motor (RBM-SCM) Family
2.B.76  The Coumarin bis-Urea HCl Symporter (CbU-HClS) Family
2.B.77  The Rigid-Axle-based Molecular Rotaxane Channel (RA-RC) Family
2.B.78  The Synthetic Isophthalamide Anion Transporter (IPA-AT) Family
2.B.79  The Pyridine-2,6-bis-Carboxamide Anion Transporter (PbC-AT) Family
2.B.80  The Synthetic Anthracene-bis-Urea Anion Carrier (AbU-AC) Family
2.B.81  The Diaxial Diureido Decalin (DDD) Family
2.B.82  The bis(Melamine)-substituted bis-Pidine HCl Symporter (bMbP-HCl) Family
2.B.83  The Cyclic Peptide Carrier (CPC) Family
2.B.84  The bis-Amido Imadazole Receptor/Transporter (bAIR/T)
2.B.85  The Synthetic Sulfonamide NH Compound Ion Transporter (SSNH-IT) Family
2.B.86  The Phosphazane Anion Carrier (PAC) Family
2.B.87  The Tetra Urea Macrocycle-Anion Transporter (TUM-AT) Family
2.B.88  The Squaramide/ortho-Phenylene bis-Urea-Anion Transporter (S/oPbU-AT) Family
2.B.89  2.B.89. The 1,3-Bis(Benzimidazol-2-yl)Benzene Derivative (BBBD) Family
2.B.90  The Pseudo-Peptidic Cage-Anion Carrier (PPC-AC) Family
2.B.91  The Bis-IminoUrea (BIU) Famiily
2.B.92  The Indole-2-Carboxamide Derivative (I2CD) Family
2.B.93  The Trasferrin-mediated Heptapeptide-decorated Nanodrug (THN) Family
2.B.94  The Pyrrole-2-Carboxamide Derivative-Anion Transporter (P2C-AT) Family
2.B.95  The Halogen-bonding Mobile Anion Transporter (H-MAT) Family
2.B.96  The Cobalt Bisdicarbollide Chaotropic Carrier (CBCC) Family
2.B.97  The Metal Ion Ionophore, Pyrithione (Pyrithione) Family
2.B.98  The Copper Ion Ionophore Clioquinol (Clinoquinol) Family
2.B.99  The Copper Ion Complexing Dithiocarbamate (Dithiocarbamate) Family
2.B.100  The pH-sensitive Imidazole Derivitive Ion Carrier (IDIC) Family
2.B.101  The pH-gated Cl--transporting Trazine-based Tripodal SemiCage (TTSC) Family
2.B.102  The Dimeric Melamine-substituted 3,7-Diazabicyclo[3.3.1]Nonane H+/Cl- Co-transporter (DMDN-C) Family
2.B.103  The Phenyl ThioSemiCarbazole Deriviative (PTSC-D) Family
2.B.104  The Quinine-based Chloride Ion Transporter (Q-CIT) Family
2.B.105  The Pyridyl-linked Benzimidazolyl hydrazone H+/Cl−coTransporter (P-BH-T) Family
2.B.106  The PseudoPeptidic Cage-Anion Carrier (PPC-ClC) Family
2.B.107  The Sqaramide Derivative Porter (SDP) Family
2.B.108  The Diamide-mdiated Chloride Transporter (D-CT) Family
2.B.109  The Alpha-AminOxy Serine Ion Carrier (AAOS-IC) Family
2.B.110  The pH-dependent Enzyme-responsive ProCarrier (ErPC) Family
2.B.111  The meso-3,5-bis(Trifluoromethyl)Phenyl Picket Calix[4]Pyrrole (TPPCP) Family
2.B.112  The Quinoline Thiourea-based Zinc Ionophore (QT-ZnI) Family
2.B.113  The Synthetic ortho-Nitrobenzyl- BODIPY Photo-caged Zn(II) Transporter (NBP-ZnT) Family
2.B.114  The Synthetic Carbon-NanoHorn (SC-NH) Family
2.B.115  The Membrane Penetration Peptide, Transportan-10 (TP10) Family
2.B.116  The Tambjamine-containing Lipophilic Anioin Carrier (T-LAC) Family
2.B.117  The Catenane Anion Transporter (CAT) Family
2.B.118  The Click-Tambjamine Anionophore Carrier (CTAC) Family
2.B.119  The Cereulide K+ Carrier (Cereulide) Family
2.B.120  The α-Aminooxy Acid-based K+/H+ Exchanger (AOA-K+/H+E) Family
2.B.121  The Helical Peptide-based Potassium Carrier (HPK+C) Family
2.B.122  The Flavanoid Permeability (FP) Family
2.B.123  The Bisindole-based Anion Antiporter (BbAA) Family
2.B.124  THE Aryl Urea-modified Fatty Acid (AUFA) Family
2.B.125  The Light-Powered Propeller-like Ion Transporter (LP-PL-IT) Family
2.B.126  The Encapsulin Protein Cage Charge Tunneling (EPCCT) Family
2.B.127  The ER Reticulon-containing Desmotubule Plasmodesmata (ERDP) Family
2.B.128  The Morpholinyl-bearing Arylsquaramides Cl- Carrier (MACC) Family
2.B.129  The Small Molecule Mitochondrial Uncoupler (SMMU) Functional Superfamily
2.B.130  The Transmembrane Alpha-helical Peptide FlipFlop (TAP-FF) Family
2.B.131  The Pyridyl-linked Hetero Hydrazone - H+/Cl- Symporter (PHH-HCS) Family
2.B.132  The High Density Lipoprotein Delivery System (HDL-DS) Family
2.B.133  2.B.133. The cRGD-R9-PEG-PEI-Cholesterol Nano-Congugate Delivery System (rrPPC-NCDS) Family
2.B.134  The Solid Lipid Nanoparticle-Delivery System (SLN-DS) Family
2.B.135  The Photo-activated Tolane-based Anion Antiporter (PTAA) Family
2.B.136  The Synthetic Anion Receptor Ion Transporter (SARIT) Family
2.B.137  The NanoArchetectonic-Electron Shuttle (NA-ES) Family
2.B.138  Coupled Photoresponsive Ion Transporter with Transition Metal Catalysis (CPIT-TMC)
2.B.139  The Coupled Photoresponsive Ion Transport with Transition Metal Catalysis (CPIT-TMC) Family
2.B.140  The Photo-Responsive Zn2+ Ionophore (PRZnI) Family
2.B.141  The Cobalt-Bisdicarbollide-type Cationic Peptide Carrier (CBC-PC) Family
2.B.142  The Photo-Regulated Ion Carrier (PRIC) Family
2.B.143  The Carboxyl-modified Azocalix[6]Arene (CAC6A) Family
2.B.144  The Peptide-based Ionophore (PbI) Family
2.B.145  The Peptide-based MacroMolecular Carrier (PbMMC) Family
2.B.146  The Light-powered Propeller-like Ion Transporter (LPIT) Family
2.B.147  The Na+ Ionopohore, ETH2120 (ETH2120) Family
2.B.148  The Aryl-extended Calix[4]Pyrrole (ACP) Family
2.B.149  The Dehydration in Polymeric Ion Nanochannels (D-PIN) Family
2.B.150  The Light-driven Anion-translocating Molecular Machine (LAMM) Family
2.B.151  The Artificial Cyanostilbine Chloride Carrier (ACCC) Family